Ankrah2021 - Genome scale metabolic model of Drosophila gut microbe Lactobacillus plantarum (BioModels MODEL2002040006): Phenylalanine metabolism
Organism: Lactiplantibacillus plantarum
3 reactions and 2 genes.

1. PHLDH
   H+ + Nicotinamide adenine dinucleotide - reduced + Phenylpyruvate <-> Nicotinamide adenine dinucleotide + Phenyl lactate  (cytoplasm)
   Genes: non-geneassociatedreaction

2. PHPDC, EC 4.1.1.43
   H+ + Phenylpyruvate -> CO2 + Phenylacetaldehyde  (cytoplasm)
   Genes: non-geneassociatedreaction

3. Aryl alcohol dehydrogenase, EC 1.1.1.90
   H+ + Nicotinamide adenine dinucleotide - reduced + Phenylacetaldehyde -> Nicotinamide adenine dinucleotide + Phenylethyl alcohol  (cytoplasm)
   Genes: LpDm1_2606